Taurine ameliorates thioacetamide induced liver fibrosis in rats via modulation of toll like receptor 4/nuclear factor kappa B signaling pathway
Taurine ameliorates thioacetamide induced liver fibrosis in rats via modulation of toll like receptor 4/nuclear factor kappa B signaling pathway. Nancy S. Younis, et al. Sci Rep. 2021;11:12296. PMC8192756, F10

Taurine modulates toll like receptors 4/nuclear factor kappa B signaling pathway. GSH: reduced glutathione, ALT: alanine aminotransferase, AST: aspartate aminotransferase, MDA: malondialdehyde, LPS: lipopolysaccharides, TLR4: toll like receptor 4, MD2: myeloid differentiation protein 2, MyD88: Myeloid Differentiation primary response protein, CD14: cluster of differentiation 14, IRAK: IL-1 receptor associated-kinase, TRAF6: tumor necrosis factor receptor-associated factor-6, MAPK: mitogen-activated protein kinase, IKK: I kappa B kinase complex, NF-kB: nuclear factor-kB, IL-6: interleukin-6, TGF-β1: transforming growth factor β1, TNF-α: tumor necrosis factor-α, α-SMA: alpha smooth muscle actin.

Text mining of the figure suggests these Homo sapiens genes: TRAF6, CD14, MYD88
Text mining of the figure suggests these Mus musculus genes: Traf6, Cd14, Myd88
